phosphogluconate dehydratase
Rhea reaction RHEA:17277

Enzyme classification: EC 4.2.1.12, phosphogluconate dehydratase
Equation: 6-phospho-D-gluconate = 2-dehydro-3-deoxy-6-phospho-D-gluconate + H2O
Left side:
- 6-phospho-D-gluconate [6-phosphonatooxy-D-gluconate]: CHEBI:58759; formula C6H10O10P, charge -3; SMILES O=C([O-])[C@H](O)[C@@H](O)[C@H](O)[C@H](O)COP(=O)([O-])[O-]
Right side:
- 2-dehydro-3-deoxy-6-phospho-D-gluconate [2-dehydro-3-deoxy-6-phosphonato-D-gluconate(3−)]: CHEBI:57569; formula C6H8O9P, charge -3; SMILES O=C([O-])C(=O)C[C@H](O)[C@H](O)COP(=O)([O-])[O-]
- H2O [water]: CHEBI:15377; formula H2O, charge 0; SMILES O
Reaction SMILES (left to right): O=C([O-])[C@H](O)[C@@H](O)[C@H](O)[C@H](O)COP(=O)([O-])[O-]>>O=C([O-])C(=O)C[C@H](O)[C@H](O)COP(=O)([O-])[O-].[H]O[H]
Status: approved, chemically balanced.
Gene Ontology function: GO:0004456 phosphogluconate dehydratase activity
Cross-references: EcoCyc PGLUCONDEHYDRAT-RXN; MetaCyc PGLUCONDEHYDRAT-RXN; KEGG R02036

Enzymes curated in Swiss-Prot (7 proteins, 7 organisms):
- Escherichia coli (strain K12): edd, Phosphogluconate dehydratase (P0ADF6; experimental; PMID:17102132, PMID:1846355)
- Zymomonas mobilis subsp. mobilis (strain ATCC 31821 / ZM4 / CP4): edd, Phosphogluconate dehydratase (P21909; experimental; PMID:2254282)
- Escherichia coli O157:H7: edd, Phosphogluconate dehydratase (P0ADF7; by sequence model)
- Helicobacter pylori (strain ATCC 700392 / 26695) (Campylobacter pylori): edd, Phosphogluconate dehydratase (P56111; by sequence model)
- Helicobacter pylori (strain J99 / ATCC 700824) (Campylobacter pylori J99): edd, Phosphogluconate dehydratase (Q9ZKB3; by sequence model)
- Pseudomonas aeruginosa (strain ATCC 15692 / DSM 22644 / CIP 104116 / JCM 14847 / LMG 12228 / 1C / PRS 101 / PAO1): edd, Phosphogluconate dehydratase (P31961; by sequence model)
- Rhizobium meliloti (strain 1021) (Ensifer meliloti) (Sinorhizobium meliloti): edd, Phosphogluconate dehydratase (Q9Z3S0; by sequence model)

Literature: PMID:14245409
